Carotenoid biosynthesis in an organism that the file does not name
Subsystem of OptFlux repository model iTT548, a genome-scale metabolic model of an organism that the file does not name. It holds 16 reactions and 6 genes.

- 2 Geranylgeranyl diphosphate -> 2 Diphosphate + Phytoene in the cytoplasm. geranylgeranyl-diphosphate:geranylgeranyl-diphosphate geranylgeranyltransferase (EC 2.5.1.32), encoded by TT_P0057.
- Flavin adenine dinucleotide (FAD) + Phytoene -> Reduced Flavin adenine dinucleotide (FADH2) + Phytofluene in the cytoplasm. 15-cis-phytoene:plastoquinone oxidoreductase (EC 1.3.5.5), encoded by TT_P0047 or TT_P0066.
- Flavin adenine dinucleotide (FAD) + Phytofluene <-> Reduced Flavin adenine dinucleotide (FADH2) + zeta-Carotene in the cytoplasm. 15-cis-phytoene:acceptor oxidoreductase (EC 1.3.99.28), encoded by TT_P0066.
- Reduced Flavin adenine dinucleotide (FADH2) + Oxygen + Neurosporene -> 2 H2O + Flavin adenine dinucleotide (FAD) + Lycopene in the cytoplasm. Neurosporene, hydrogen-donor:oxygen oxidoreductase (EC 1.3.99.28), encoded by TT_P0066.
- Lycopene <-> gamma-Carotene in the cytoplasm. lycopene epsilon-cyclase (EC 5.5.1.18), no gene assigned.
- gamma-Carotene <-> beta-Carotene in the cytoplasm. lycopene beta-cyclase (EC 5.5.1.18), no gene assigned.
- Hydron + Nicotinamide adenine dinucleotide (NADH) + Oxygen + beta-Carotene <-> H2O + Nicotinamide adenine dinucleotide (NAD) + beta-Cryptoxanthin in the cytoplasm. beta-carotene hydroxylase, encoded by TT_P0059.
- Hydron + Nicotinamide adenine dinucleotide (NADH) + Oxygen + beta-Cryptoxanthin -> H2O + Nicotinamide adenine dinucleotide (NAD) + Zeaxanthin in the cytoplasm. beta-cryptoxanthin hydroxylase, encoded by TT_P0059.
- UDP-D-glucose + Zeaxanthin -> Hydron + Uridine 5'-diphosphate (UDP) + Zeaxanthin glucoside in the cytoplasm. zeaxanthin glucosyltransferase, encoded by TT_P0062.
- Hydron + Nicotinamide adenine dinucleotide (NADH) + Oxygen + Thermocryptoxanthin -> Thermozeaxanthin + H2O + Nicotinamide adenine dinucleotide (NAD) in the cytoplasm. thermocryptoxanthin hydroxylase, encoded by TT_P0059.
- Thermozeaxanthin + UDP-D-glucose -> Hydron + Uridine 5'-diphosphate (UDP) + Thermozeaxanthin glucoside in the cytoplasm. thermozeaxanthin glucosyltransferase, encoded by TT_P0062.
- 0.334 Iso-C15:0 CoA + 0.069 Anteiso-C15:0 CoA + 0.047 Iso-C16:0 CoA + 0.014 Palmitoyl-CoA (n-C16:0CoA) + 0.0015 (2E)-Hexadecenoyl-CoA (n-C16:1CoA) + 0.45 Iso-C17:0 CoA + 0.075 Anteiso-C17:1 CoA + Thermozeaxanthin glucoside -> Coenzyme A (CoA) + Thermobiszeaxanthin in the cytoplasm. thermozeaxanthin acyltransferase (C13-C13), encoded by TT_P0061.
- 0.334 Iso-C15:0 CoA + 0.069 Anteiso-C15:0 CoA + 0.047 Iso-C16:0 CoA + 0.014 Palmitoyl-CoA (n-C16:0CoA) + 0.0015 (2E)-Hexadecenoyl-CoA (n-C16:1CoA) + 0.45 Iso-C17:0 CoA + 0.075 Anteiso-C17:1 CoA + Zeaxanthin glucoside -> Thermozeaxanthin + Coenzyme A (CoA) in the cytoplasm. zeaxanthin acyltransferase (C13:0), encoded by TT_P0061.
- UDP-D-glucose + beta-Cryptoxanthin -> Hydron + Uridine 5'-diphosphate (UDP) + beta-Cryptoxanthin glucoside in the cytoplasm. beta-cryptoxanthin glucosyltransferase, encoded by TT_P0062.
- 0.334 Iso-C15:0 CoA + 0.069 Anteiso-C15:0 CoA + 0.047 Iso-C16:0 CoA + 0.014 Palmitoyl-CoA (n-C16:0CoA) + 0.0015 (2E)-Hexadecenoyl-CoA (n-C16:1CoA) + 0.45 Iso-C17:0 CoA + 0.075 Anteiso-C17:1 CoA + beta-Cryptoxanthin glucoside -> Coenzyme A (CoA) + Thermocryptoxanthin in the cytoplasm. beta-cryptoxanthin acyltransferase (C11:0), encoded by TT_P0061.
- Reduced Flavin adenine dinucleotide (FADH2) + Oxygen + zeta-Carotene -> 2 H2O + Flavin adenine dinucleotide (FAD) + Neurosporene in the cytoplasm. zeta-Carotene, hydrogen-donor:oxygen oxidoreductase (EC 1.3.99.28), encoded by TT_P0066.

Genes: TT_P0057, TT_P0047, TT_P0066, TT_P0059, TT_P0062, TT_P0061